Reaction: malonyl-CoA:cinnamoyl-CoA malonyltransferase (cyclizing)
KEGG reaction R02505

Equation:
3 Malonyl-CoA + Cinnamoyl-CoA <=> 4 CoA + Pinosylvin + 4 CO2

Compounds:
- CoA (C00010, C21H36N7O16P3S)
- CO2 (C00011, CO2)
- Malonyl-CoA (C00083, C24H38N7O19P3S)
- Cinnamoyl-CoA (C00540, C30H42N7O17P3S)
- Pinosylvin (C01745, C14H12O2)

Substrate-product pairs:
- CoA / Malonyl-CoA (RC00004)
- CoA / Cinnamoyl-CoA (RC00004)
- Cinnamoyl-CoA / Pinosylvin (RC02855)

Pathways:
- Stilbenoid, diarylheptanoid and gingerol biosynthesis (map00945)
- Biosynthesis of secondary metabolites (map01110)

Enzymes:
- pinosylvin synthase (EC 2.3.1.146)

Orthologs:
- pinosylvin synthase (STS, K13231)

Comment:
- multi-step reaction

Cross-references:
- RHEA: 12555
